Organism: Homo sapiens
Source: Ramilowski location, location

Members (343):
AATF, ABT1, ADAR, ADARB1, AEN, ANG, APEX1, APTX, ARFGEF1, ARL4A, ARL4D, ATXN7, BAZ2A, BCAS2, BMS1, BOP1, BRIX1, BYSL, C1D, C1QBP, C6orf89, CA9, CBFA2T3, CDC14B, CDC14C, CDCA8, CENPW, CEP85, CERKL, CHD7, CHTOP, CPS1, DAXX, DCAF13, DCAF17, DDX11, DDX17, DDX18, DDX21, DDX31, DDX47, DDX5, DDX50, DDX51, DDX52, DDX54, DDX56, DEDD, DEDD2, DGCR8
DHX15, DHX33, DHX9, DIMT1, DIS3, DKC1, DNAJB1, DROSHA, EBNA1BP2, EIF6, EME1, EMG1, ERI1, ESF1, EXOSC1, EXOSC10, EXOSC2, EXOSC3, EXOSC4, EXOSC5, EXOSC6, EXOSC7, EXOSC8, EXOSC9, FAM9A, FBL, FBXW7, FCF1, FEN1, FGF13, FMN2, FMR1, FRG1, FTSJ3, G2E3, GAR1, GEMIN4, GET3, GNL2, GNL3, GNL3L, GRWD1, GTPBP10, GTPBP4, GZF1, HAND1, HEATR1, HJURP, HLTF, HNRNPM
HSPA8, HSPA9, ILF2, ILF3, IMP3, IMP4, INO80B, IPO5, ISG20L2, JMJD6, KAT5, KAT6A, KDM2B, KDM5A, KLK6, KNOP1, KRR1, KRT18, LAS1L, LIN28A, LYAR, MAK16, MCRS1, MDFIC, MDM2, MDN1, MEAF6, MIDN, MKI67, MPHOSPH10, MPHOSPH6, MRM2, MRO, MRTO4, MTDH, MTREX, MUS81, MYBBP1A, MYC, MYO1C, N4BP1, NAT10, NCL, NEK11, NEK2, NHP2, NIFK, NIP7, NKRF, NLE1
NLRP5, NMD3, NOC2L, NOC3L, NOC4L, NOL10, NOL11, NOL12, NOL3, NOL4, NOL6, NOL7, NOL8, NOL9, NOLC1, NOM1, NONO, NOP10, NOP14, NOP16, NOP2, NOP53, NOP56, NOP58, NPM1, NSA2, NSUN2, NUDT16, NUSAP1, NVL, OASL, OLA1, P3H4, PA2G4, PAK1IP1, PARN, PARP1, PARP10, PDCD11, PES1, PHF2, PHF6, PHF8, PHLDA1, PIMREG, PIN4, PINX1, PLK3, PLK4, PLK5
PML, PNMA1, PNMA2, PNMA3, PNO1, POLR1A, POLR1B, POLR1E, POLR1F, POLR1G, POLR1H, POLR2H, POP1, POP4, POP5, POP7, PPAN, PPID, PPP1CA, PPP1CB, PPP1CC, PPP1R26, PRKDC, PRKRIP1, PSPC1, PUM3, PWP2, PYM1, RAB34, RASL10A, RASL11A, RBBP6, RBM14, RBM19, RBM28, RBM34, RBM4, RBM4B, RCC2, RCL1, RDM1, REXO4, RGS2, RIOX1, RIOX2, RPF1, RPF2, RPL11, RPL3, RPL5
RPP21, RPP30, RPP38, RPP40, RPS10, RPS19BP1, RRN3, RRP1, RRP12, RRP1B, RRP36, RRP8, RRP9, RRS1, RSL1D1, RSL24D1, S100A16, SAP30L, SBDS, SDAD1, SENP3, SENP5, SETX, SIN3A, SIRT7, SMG6, SNU13, SPATA24, SPATS2L, SRP68, SSRP1, STAU2, STK35, STOX1, SURF6, TAF1B, TBL3, TCOF1, TDP2, TERT, TEX10, TOE1, TOP1, TOP2B, TSEN15, TSEN2, TSEN34, TSEN54, TSPYL1, TSR1
TTF1, TUT1, UBTF, URB1, URB2, USP17L24, USP36, UTP11, UTP14A, UTP14C, UTP15, UTP18, UTP20, UTP23, UTP25, UTP4, UTP6, WDR12, WDR3, WDR36, WDR43, WDR55, WDR74, WDR75, WRN, WT1, WTAP, XPO1, XRCC5, XRN2, YPEL2, YPEL3, YPEL4, ZBED6, ZCCHC17, ZMAT3, ZNF106, ZNF274, ZNF330, ZNF346, ZNF385A, ZNF593, ZPR1

Category: nucleolus